TGFB signaling pathway overlaid with differentially expressed genes
Implications of TGFβ on Transcriptome and Cellular Biofunctions of Palatal Mesenchyme. Xiujuan Zhu, et al. Front Physiol. 2012;3:85. PMC3322527, F7

TGFβ signaling pathway overlaid with differentially expressed genes. Cellular localization of differentially expressed genes active in canonical TGFβ pathway was illustrated using the IPA Path Designer. Genes in Table were uploaded to IPA as a dataset and analyzed using default settings. Acquired networks were overlaid with TGFβ canonical pathway. The overlapping genes are: TGFβ1, TGFβ2, INHBA (activins/inhibins), BMPR2, SMAD7, SMURF1, SMAD 1/5/8, SMAD2/3, VDR, and PAI-1. Green color represents downregulated expression, whereas red color represents upregulated expression of genes. Color intensity reflects the level of expression. Types of molecules are annotated in the legend in the box.

Text mining of the figure suggests these Homo sapiens genes: NODAL, SKI, SMAD7, TFE3, GSC
